Metipranolol hydrochloride
KEGG compound C13591

[Properties]
- Formula: C17H27NO4. HCl
- Exact mass: 345.1707
- Mol weight: 345.86

[Comment]
- Same as: D02081

[Cross-references]
- CAS: 36592-77-5
- PubChem: 853953
- NIKKAJI: J2.784.705F
